Reaction: GTP (MNXM1103553) = diphosphate (MNXM11) + 3',5'-cyclic GMP (MNXM731192)
Mass and charge balanced.
Compounds:
- GTP (MNXM1103553; chebi:37565), C10H12N5O14P3, charge -4, SMILES NC1=NC2=C(N=CN2[C@@H]2O[C@H](COP(=O)([O-])OP(=O)([O-])OP(=O)([O-])[O-])[C@@H](O)[C@H]2O)C(=O)N1
- diphosphate (MNXM11; chebi:33019), HO7P2, charge -3, SMILES [H]OP(=O)([O-])OP(=O)([O-])[O-]
- 3',5'-cyclic GMP (MNXM731192; chebi:57746), C10H11N5O7P, charge -1, SMILES NC1=NC2=C(N=CN2[C@@H]2O[C@@H]3COP(=O)([O-])O[C@H]3[C@H]2O)C(=O)N1

The same reaction in each source database:
- BiGG: 3',5'-Cyclic GMP + H+ + Diphosphate = GTP C10H12N5O14P3
- BiGG: 3',5'-Cyclic GMP + Diphosphate = GTP C10H12N5O14P3
- BiGG: H+ + Diphosphate + 3',5'-Cyclic GMP = GTP C10H12N5O14P3
- KEGG: GTP <=> 3',5'-Cyclic GMP + Diphosphate
- MetaCyc: GTP => 3',5'-cyclic GMP + diphosphate
- Rhea: GTP = 3',5'-cyclic GMP + diphosphate
- SABIO-RK: GTP = Diphosphate + 3',5'-Cyclic GMP
- ModelSEED: GTP = PPi + H+ + cGMP
- VMH: GTP => 3,5-cyclic GMP(1-) + Diphosphate

Names: Guanylate cyclase; Guanylate cyclase, nucleus; GTP diphosphate-lyase (cyclizing; 3',5'-cyclic-GMP-forming); 3',5'-cyclic-GMP-forming); GTP diphosphate-lyase (cyclizing; GTP diphosphate-lyase (cyclizing); GTP diphosphate-lyase (cyclizing, 3',5'-cyclic-GMP-forming); GTP pyrophosphate-lyase (cyclizing); R00434; guanyl cyclase; guanylate cyclase; guanylyl cyclase; guanylate cyclase, nucleus; R_GUACn; adenylate cyclase
EC numbers: 4.6.1.1 (adenylate cyclase); 4.6.1.2 (guanylate cyclase)
Source identifiers: BiGG GUAC, BiGG GUACYC, BiGG GUACn, KEGG R00434, MetaCyc GUANYLCYC-RXN, Rhea 13665, SABIO-RK 294, ModelSEED rxn00307, ModelSEED rxn35443, VMH GUACYC
MetaNetX MNXR189648
